ModelSEED biochemistry: EC 4.3.1

56 reactions.

rxn14293 | dTDP-4-amino-4,6-dideoxy-D-glucose ammonia-lyase (dTDP-3-oxo-4,6-dideoxy-D-glucose-forming) | dTDP-4-amino-4,6-dideoxy-D-glucose <=> NH3 + dTDP-3-oxo-4,6-dideoxy-D-glucose | EC 4.3.1.-; KEGG R08583; also called dTDP-4-amino-4,6-dideoxy-D-glucose ammonia-lyase(dTDP-3-oxo-4,6-dideoxy-D-glucose-forming)
rxn23169 | DesII | S-Adenosyl-L-methionine + dTDP-4-amino-4,6-dideoxy-D-glucose + Donor-H2 <=> NH3 + L-Methionine + H+ + 5'-Deoxyadenosine + Acceptor + dTDP-3-oxo-3,4,6-trideoxy-alpha-D-glucopyranose | EC 4.3.1.-, 4.3.1.30; MetaCyc RXN-12769; also called dTDP-4-amino-4,6-dideoxy-D-glucose deaminase; not balanced as written (CPDFORMERROR)
rxn02625 | L-threo-3-Methylaspartate ammonia-lyase | L-threo-3-Methylaspartate <=> NH3 + Mesaconate | EC 4.3.1.2; dG'0 0.8 +/- 0.1 kcal/mol (openTECR); KEGG R03696; MetaCyc METHYLASPARTATE-AMMONIA-LYASE-RXN; Rhea 12829, 12830, 12831, 12832; also called 3-methylaspartase; L-threo-3-methylaspartate ammonia-lyase (mesaconate-forming); beta-methylaspartase; methylaspartate ammonia-lyase
rxn00867 | L-histidine ammonia-lyase (urocanate-forming) | L-Histidine <=> NH3 + Urocanate | EC 4.3.1.3; dG'0 1.7 +/- 1.4 kcal/mol (openTECR); KEGG R01168; MetaCyc HISTIDINE-AMMONIA-LYASE-RXN; BiGG HISD, HISD1, HISD1i, HISD1r, HISDr; Rhea 21232, 21233, 21234, 21235; also called L-Histidine ammonia-lyase; L-histidine ammonia-lyase; histidase; histidase_r
rxn30486 | histidase | L-Histidine <=> NH3 + Urocanate | EC 4.3.1.3; dG'0 1.7 +/- 1.4 kcal/mol (openTECR); KEGG R01168; MetaCyc HISTIDINE-AMMONIA-LYASE-RXN; BiGG HISD, HISD1, HISD1i, HISD1r, HISDr; Rhea 21232, 21233, 21234, 21235; also called L-Histidine ammonia-lyase; L-histidine ammonia-lyase; L-histidine ammonia-lyase (urocanate-forming); histidase_r; obsolete duplicate of rxn00867
rxn01654 | 5-Formiminotetrahydrofolate ammonia-lyase (cyclizing) | NH3 + 5-10-Methenyltetrahydrofolate => 2 H+ + 5-Formiminotetrahydrofolate | EC 4.3.1.4; KEGG R02302; MetaCyc 4.3.1.4-RXN; Rhea 22736, 22737, 22738, 22739; also called 5-formimidoyltetrahydrofolate ammonia-lyase (cyclizing); 5-formimidoyltetrahydrofolate ammonia-lyase (cyclizing, 5,10-methenyltetrahydrofolate-forming); formimidoyltetrahydrofolate cyclodeaminase; formiminotetrahydrofolate cyclodeaminase
rxn35344 | 5-Formiminotetrahydrofolate ammonia-lyase (cyclizing) | NH3 + 5-10-Methenyltetrahydrofolate => 2 H+ + 5-Formiminotetrahydrofolate | EC 4.3.1.4; KEGG R02302; MetaCyc 4.3.1.4-RXN; Rhea 22736, 22737, 22738, 22739; also called 5-formimidoyltetrahydrofolate ammonia-lyase (cyclizing); 5-formimidoyltetrahydrofolate ammonia-lyase (cyclizing, 5,10-methenyltetrahydrofolate-forming); formimidoyltetrahydrofolate cyclodeaminase; formiminotetrahydrofolate cyclodeaminase; obsolete duplicate of rxn01654
rxn48027 | unnamed reaction | 2 H+ + 5-Formiminotetrahydrofolate <=> NH3 + 5-10-METHENYL-THF-GLU-N | EC 4.3.1.4; MetaCyc 4.3.1.4-RXN; not balanced as written (MI:O:-1/R:1|CI:1)
rxn02182 | beta-alanyl-CoA ammonia-lyase (acryloyl-CoA-forming) | beta-Alanyl-CoA <=> NH3 + Acrylyl-CoA | EC 4.3.1.6; dG'0 2.6 +/- 0.6 kcal/mol (eQuilibrator); KEGG R03046; MetaCyc BETA-ALANYL-COA-AMMONIA-LYASE-RXN; Rhea 12416, 12417, 12418, 12419; also called beta-Alanyl-CoA ammonia-lyase; beta-Alanyl-CoA cmmonia-lyase; beta-alanyl coenzyme A ammonia-lyase; beta-alanyl-CoA ammonia-lyase
rxn00539 | ethanolamine ammonia-lyase (acetaldehyde-forming) | Aminoethanol => NH3 + Acetaldehyde | EC 4.3.1.7; dG'0 -7.9 +/- 1.2 kcal/mol (Group contribution); KEGG R00749; MetaCyc ETHAMLY-RXN; BiGG ETHAAL; Rhea 15313, 15314, 15315, 15316; also called Ethanolamine ammonia-lyase; ethanolamine ammonia-lyase; ethanolamine deaminase
rxn30017 | Ethanolamine ammonia-lyase | Aminoethanol => NH3 + Acetaldehyde | EC 4.3.1.7; dG'0 -7.9 +/- 1.2 kcal/mol (Group contribution); KEGG R00749; MetaCyc ETHAMLY-RXN; BiGG ETHAAL; Rhea 15313, 15314, 15315, 15316; also called ethanolamine ammonia-lyase (acetaldehyde-forming); ethanolamine deaminase; obsolete duplicate of rxn00539
rxn01126 | 2-amino-2-deoxy-D-gluconate ammonia-lyase | Glucosaminate => NH3 + 2-keto-3-deoxygluconate | EC 4.3.1.9; KEGG R01544; MetaCyc 4.3.1.21-RXN; Rhea 12488, 12489, 12490, 12491; also called 2-amino-2-deoxy-D-gluconate ammonia-lyase;; 2-amino-2-deoxy-D-gluconate hydro-lyase (deaminating); D-Glucosaminate ammonia-lyase (isomerizing); D-glucosaminate ammonia-lyase
rxn32704 | 2-amino-2-deoxy-D-gluconate ammonia-lyase; | Glucosaminate => NH3 + 2-keto-3-deoxygluconate | EC 4.3.1.9; KEGG R01544; MetaCyc 4.3.1.21-RXN; Rhea 12488, 12489, 12490, 12491; also called 2-amino-2-deoxy-D-gluconate ammonia-lyase; 2-amino-2-deoxy-D-gluconate hydro-lyase (deaminating); D-Glucosaminate ammonia-lyase (isomerizing); D-glucosaminate ammonia-lyase; obsolete duplicate of rxn01126, rxn32706
rxn32706 | 2-amino-2-deoxy-D-gluconate ammonia-lyase; | Glucosaminate => NH3 + 2-keto-3-deoxygluconate | EC 4.3.1.9; KEGG R01544; MetaCyc 4.3.1.21-RXN; Rhea 12488, 12489, 12490, 12491; also called 2-amino-2-deoxy-D-gluconate ammonia-lyase; 2-amino-2-deoxy-D-gluconate hydro-lyase (deaminating); D-Glucosaminate ammonia-lyase (isomerizing); D-glucosaminate ammonia-lyase; obsolete duplicate of rxn01126, rxn32704
rxn00382 | L-Serine-O-sulfate ammonia-lyase (pyruvate-forming) | H2O + L-Serine O-sulfate => NH3 + Pyruvate + Sulfate + H+ | EC 4.3.1.10; KEGG R00532; MetaCyc SERINE-SULFATE-AMMONIA-LYASE-RXN; Rhea 15605, 15606, 15607, 15608; also called (L-SOS)lyase; serine-sulfate ammonia-lyase
rxn04138 | R06132 | alpha-Amino acid <=> NH3 + 2,3-Ene acid | EC 4.3.1.10, 4.3.1.23, 4.3.1.24, 4.3.1.25, 4.3.1.3, 4.3.1.6, 4.3.1.7, 4.3.1.9; KEGG R06132; not balanced as written (MI:C:1/H:3|CI:1)
rxn01498 | 3,4-Dihydroxy-L-phenylalanine ammonia-lyase | L-Dopa <=> NH3 + Caffeate | EC 4.3.1.11, 4.3.1.23, 4.3.1.25; dG'0 2.6 +/- 0.6 kcal/mol (eQuilibrator); MetaCyc RXN-14987; Rhea 12520, 12521, 12522, 12523
rxn00471 | L-ornithine ammonia-lyase (cyclizing; L-proline-forming) | Ornithine => NH3 + L-Proline | EC 4.3.1.12; KEGG R00671; MetaCyc ORNITHINE-CYCLODEAMINASE-RXN; Rhea 24368, 24369, 24370, 24371; also called L-Ornithine ammonia-lyase(cyclizing); L-ornithine ammonia-lyase (cyclizing); L-ornithine ammonia-lyase (cyclizing, L-proline-forming); L-ornithine ammonia-lyase (cyclizing
rxn20495 | L-ornithine ammonia-lyase (cyclizing, L-proline-forming) | Ornithine => NH3 + L-Proline | EC 4.3.1.12; KEGG R00671; MetaCyc ORNITHINE-CYCLODEAMINASE-RXN; Rhea 24368, 24369, 24370, 24371; also called L-Ornithine ammonia-lyase(cyclizing); L-ornithine ammonia-lyase (cyclizing); L-ornithine ammonia-lyase (cyclizing; L-proline-forming); obsolete duplicate of rxn00471
rxn00158 | O-carbamoyl-L-serine ammonia-lyase (decarboxylating; pyruvate-forming) | H2O + H+ + O-Carbamoyl-L-serine => CO2 + 2 NH3 + Pyruvate | EC 4.3.1.13; KEGG R00213; MetaCyc CARBAMOYL-SERINE-AMMONIA-LYASE-RXN; Rhea 15445, 15446, 15447, 15448; also called O-Carbamoyl-L-serine ammonia-lyase (pyruvate-forming); O-carbamoyl-L-serine ammonia-lyase (decarboxylating, pyruvate-forming); O-carbamoyl-L-serine ammonia-lyase (decarboxylating; pyruvate-forming)
rxn02170 | L-3-Aminobutyryl-CoA ammonia-lyase | L-3-Aminobutyryl-CoA <=> NH3 + Crotonyl-CoA | EC 4.3.1.14; dG'0 -0.3 +/- 0.7 kcal/mol (eQuilibrator); KEGG R03030; Rhea 10056, 10057, 10058, 10059
rxn18959 | L-3-aminobutyryl-CoA ammonia-lyase (crotonoyl-CoA-forming) | 3-Aminobutanoyl-CoA <=> NH3 + Crotonyl-CoA | EC 4.3.1.14; dG'0 -0.3 +/- 0.7 kcal/mol (eQuilibrator); MetaCyc 4.3.1.14-RXN; also called 3-aminobutyryl-CoA ammonia-lyase; L-3-aminobutyryl-CoA ammonia-lyase; L-3-aminobutyryl-CoA deaminase
rxn00144 | 2,3-diaminopropanoate ammonia-lyase (adding water; pyruvate-forming) | H2O + H+ + 2,3-Diaminopropionate <=> 2 NH3 + Pyruvate | EC 4.3.1.15; dG'0 -3.8 +/- 1.1 kcal/mol (Group contribution); KEGG R00195; BiGG DAPAL; also called 2,3-Diaminopropionate ammonia-lyase; 2,3-diaminopropanoate ammonia-lyase (adding water; pyruvate-forming); 2,3-diaminopropionate amonnia lyase
rxn15019 | 2,3-diaminopropanoate ammonia-lyase (adding water; pyruvate-forming) | H2O + H+ + L-2,3-Diaminopropionate <=> 2 NH3 + Pyruvate | EC 4.3.1.15; dG'0 -3.8 +/- 1.1 kcal/mol (Group contribution); KEGG R00195; Rhea 22084, 22085, 22086, 22087; also called 2,3-diaminopropanoate ammonia-lyase (adding water; pyruvate-forming)
rxn18960 | 2,3-diaminopropionate ammonia-lyase | H2O + H+ + 23-Diaminopropanoate <=> 2 NH3 + Pyruvate | EC 4.3.1.15; dG'0 -3.8 +/- 1.1 kcal/mol (Group contribution); MetaCyc 4.3.1.15-RXN; also called 2,3-diaminopropanoate ammonia-lyase; 2,3-diaminopropanoate ammonia-lyase (adding H2O; 2,3-diaminopropanoate ammonia-lyase (adding water, pyruvate-forming); alpha,beta-diaminopropionate ammonia-lyase
rxn30005 | 2,3-diaminopropionate amonnia lyase | H2O + H+ + 2,3-Diaminopropionate <=> 2 NH3 + Pyruvate | EC 4.3.1.15; dG'0 -3.8 +/- 1.1 kcal/mol (Group contribution); KEGG R00195; BiGG DAPAL; also called 2,3-Diaminopropionate ammonia-lyase; 2,3-diaminopropanoate ammonia-lyase (adding water; pyruvate-forming); obsolete duplicate of rxn00144
rxn35580 | serine ammonia-lyase (pyruvate-forming) | DL-Serine => NH3 + Pyruvate | EC 4.3.1.15; dG'0 -7.5 +/- 0.9 kcal/mol (Group contribution); KEGG R00223
rxn04011 | threo-3-hydroxy-L-aspartate ammonia-lyase | L-threo-3-Hydroxyaspartate => NH3 + Oxaloacetate | EC 4.3.1.16; dG'0 -7.5 +/- 0.5 kcal/mol (eQuilibrator); KEGG R05758; MetaCyc 4.3.1.16-RXN; Rhea 12424, 12425, 12426, 12427; also called L-threo-3-hydroxyaspartate dehydratase; threo-3-hydroxy-L-aspartate ammonia-lyase (oxaloacetate-forming); threo-3-hydroxyaspartate ammonia-lyase
rxn00426 | L-Serine hydro-lyase | L-Serine <=> H2O + Dehydroalanine | EC 4.3.1.17; KEGG R00590; MetaCyc RXN-15125; Rhea 40663, 40664, 40665, 40666; also called L-Serine hydro-lyase (deaminating)
rxn07054 | R06131 | alpha-Amino acid <=> NH3 + 2-Oxo acid | EC 4.3.1.17, 4.3.1.18, 4.3.1.19, 4.3.1.20; KEGG R06131; not balanced as written (MI:O:1)
rxn14245 | 2-Aminoacrylate aminohydrolase | H2O + Dehydroalanine => NH3 + Pyruvate | EC 4.3.1.17; KEGG R08698; MetaCyc RXN-8899
rxn00166 | D-serine ammonia-lyase | D-Serine => NH3 + Pyruvate | EC 4.3.1.18; dG'0 -7.5 +/- 0.9 kcal/mol (Group contribution); KEGG R00221; MetaCyc DSERDEAM-RXN; BiGG SERD_D; Rhea 13977, 13978, 13979, 13980; also called D-hydroxy amino acid dehydratase; D-hydroxyaminoacid dehydratase; D-serine ammonia-lyase (pyruvate-forming); D-serine deaminase
rxn30060 | D-serine deaminase | D-Serine => NH3 + Pyruvate | EC 4.3.1.18; dG'0 -7.5 +/- 0.9 kcal/mol (Group contribution); KEGG R00221; MetaCyc DSERDEAM-RXN; BiGG SERD_D; Rhea 13977, 13978, 13979, 13980; also called D-hydroxy amino acid dehydratase; D-hydroxyaminoacid dehydratase; D-serine ammonia-lyase; D-serine ammonia-lyase (pyruvate-forming); obsolete duplicate of rxn00166, rxn32727
rxn32727 | D-serine ammonia-lyase | D-Serine => NH3 + Pyruvate | EC 4.3.1.18; dG'0 -7.5 +/- 0.9 kcal/mol (Group contribution); KEGG R00221; MetaCyc DSERDEAM-RXN; BiGG SERD_D; Rhea 13977, 13978, 13979, 13980; also called D-hydroxy amino acid dehydratase; D-hydroxyaminoacid dehydratase; D-serine ammonia-lyase (pyruvate-forming); D-serine deaminase; obsolete duplicate of rxn00166, rxn30060
rxn00737 | L-threonine ammonia-lyase (2-oxobutanoate-forming) | L-Threonine => NH3 + 2-Oxobutyrate | EC 4.3.1.19; dG'0 -5.7 +/- 1.0 kcal/mol (Group contribution); KEGG R00996; MetaCyc THREDEHYD-RXN; BiGG CHA1_1, ILV1, THRD_L, THRD_Lm, THRD_Lr; Rhea 22108, 22109, 22110, 22111; also called L-serine dehydratase; L-threonine ammonia-lyase; L-threonine deaminase; L-threonine deaminse reversible
rxn29011 | Threonine deaminase | L-Threonine => NH3 + 2-Oxobutyrate | EC 4.3.1.19; dG'0 -5.7 +/- 1.0 kcal/mol (Group contribution); KEGG R00996; MetaCyc THREDEHYD-RXN; BiGG CHA1_1, ILV1, THRD_L, THRD_Lm, THRD_Lr; Rhea 22108, 22109, 22110, 22111; also called L-serine dehydratase; L-threonine ammonia-lyase; L-threonine ammonia-lyase (2-oxobutanoate-forming); L-threonine deaminase; obsolete duplicate of rxn00737, rxn30064, rxn30143, rxn30440, rxn35533
rxn30064 | L-threonine deaminase | L-Threonine => NH3 + 2-Oxobutyrate | EC 4.3.1.19; dG'0 -5.7 +/- 1.0 kcal/mol (Group contribution); KEGG R00996; MetaCyc THREDEHYD-RXN; BiGG CHA1_1, ILV1, THRD_L, THRD_Lm, THRD_Lr; Rhea 22108, 22109, 22110, 22111; also called L-serine dehydratase; L-threonine ammonia-lyase; L-threonine ammonia-lyase (2-oxobutanoate-forming); L-threonine deaminse reversible; obsolete duplicate of rxn00737, rxn29011, rxn30143, rxn30440, rxn35533
rxn30143 | Threonine dehydratase, mitochondrial | L-Threonine => NH3 + 2-Oxobutyrate | EC 4.3.1.19; dG'0 -5.7 +/- 1.0 kcal/mol (Group contribution); KEGG R00996; MetaCyc THREDEHYD-RXN; BiGG CHA1_1, ILV1, THRD_L, THRD_Lm, THRD_Lr; Rhea 22108, 22109, 22110, 22111; also called L-serine dehydratase; L-threonine ammonia-lyase; L-threonine ammonia-lyase (2-oxobutanoate-forming); L-threonine deaminase; obsolete duplicate of rxn00737, rxn29011, rxn30064, rxn30440, rxn35533
rxn30440 | L-threonine deaminase, mitochondrial | L-Threonine => NH3 + 2-Oxobutyrate | EC 4.3.1.19; dG'0 -5.7 +/- 1.0 kcal/mol (Group contribution); KEGG R00996; MetaCyc THREDEHYD-RXN; BiGG CHA1_1, ILV1, THRD_L, THRD_Lm, THRD_Lr; Rhea 22108, 22109, 22110, 22111; also called L-serine dehydratase; L-threonine ammonia-lyase; L-threonine ammonia-lyase (2-oxobutanoate-forming); L-threonine deaminase; obsolete duplicate of rxn00737, rxn29011, rxn30064, rxn30143, rxn35533
rxn35533 | threonine ammonia-lyase | L-Threonine => NH3 + 2-Oxobutyrate | EC 4.3.1.19; dG'0 -5.7 +/- 1.0 kcal/mol (Group contribution); KEGG R00996; MetaCyc THREDEHYD-RXN; BiGG CHA1_1, ILV1, THRD_L, THRD_Lm, THRD_Lr; Rhea 22108, 22109, 22110, 22111; also called L-serine dehydratase; L-threonine ammonia-lyase; L-threonine ammonia-lyase (2-oxobutanoate-forming); L-threonine deaminase; obsolete duplicate of rxn00737, rxn29011, rxn30064, rxn30143, rxn30440
rxn00253 | erythro-3-hydroxy-Ls-aspartate ammonia-lyase (oxaloacetate-forming) | erythro-3-Hydroxy-L-aspartate => NH3 + Oxaloacetate | EC 4.3.1.20; dG'0 -7.5 +/- 0.5 kcal/mol (eQuilibrator); KEGG R00347; MetaCyc 4.3.1.20-RXN; Rhea 19757, 19758, 19759, 19760; also called erythro-3-hydroxy-L-aspartate ammonia-lyase; erythro-3-hydroxy-L-aspartate ammonia-lyase (oxaloacetate-forming); erythro-3-hydroxy-Ls-aspartate ammonia-lyase; erythro-3-hydroxy-Ls-aspartate hydro-lyase (deaminating)
rxn14069 | 3,4-dihydroxy-L-phenylalanine ammonia-lyase (3,4-dihydroxyphenylpropanoate-forming) | NADH + H+ + L-Dopa => NAD + NH3 + Dihydrocaffeic acid | EC 4.3.1.22; dG'0 -12.9 +/- 0.5 kcal/mol (eQuilibrator); KEGG R08846; MetaCyc 4.3.1.22-RXN; Rhea 24760, 24761, 24762, 24763; also called 3,4-dihydroxy-L-phenylalanine ammonia-lyase(3,4-dihydroxyphenylpropanoate-forming)
rxn18961 | 3,4-dihydroxy-L-phenylalanine ammonia-lyase (3,4-dihydroxyphenylpropanoate-forming) | 2 NADH + L-Dopa => 2 NAD + NH3 + 2,3-Dihydroxyphenylpropanoate | EC 4.3.1.22; dG'0 -26.4 +/- 0.5 kcal/mol (eQuilibrator); MetaCyc 4.3.1.22-RXN; also called 3,4-dihydroxyphenylalanine reductive deaminase; DOPA-reductive deaminase; DOPARDA; reductive deaminase; not balanced as written (CI:2)
rxn00530 | L-tyrosine ammonia-lyase (trans-p-hydroxycinnamate-forming) | L-Tyrosine => NH3 + 4-Coumarate | EC 4.3.1.23, 4.3.1.25; KEGG R00737; MetaCyc 4.3.1.23-RXN, RXN-9697; Rhea 24906, 24907, 24908, 24909; also called L-Tyrosine ammonia-lyase; L-phenylalanine(or L-tyrosine):trans-cinnamate(or trans-p-hydroxycinnamate) ammonia-lyase; PTAL; bifunctional PAL
rxn00495 | L-phenylalanine ammonia-lyase (trans-cinnamate-forming) | L-Phenylalanine <=> NH3 + (E)-Cinnamate | EC 4.3.1.24, 4.3.1.25, 4.3.1.5; dG'0 -1.0 +/- 0.2 kcal/mol (openTECR); KEGG R00697; MetaCyc 4.3.1.25-RXN, PHENYLALANINE-AMMONIA-LYASE-RXN; BiGG PHEAL; Rhea 21384, 21385, 21386, 21387; also called L-Phenylalanine ammonia-lyase; L-phenylalanine ammonia-lyase; PAL; Phe ammonia-lyase
rxn30552 | phenylalanine ammonia-lyase | L-Phenylalanine <=> NH3 + (E)-Cinnamate | EC 4.3.1.24, 4.3.1.25, 4.3.1.5; dG'0 -1.0 +/- 0.2 kcal/mol (openTECR); KEGG R00697; MetaCyc 4.3.1.25-RXN, PHENYLALANINE-AMMONIA-LYASE-RXN; BiGG PHEAL; Rhea 21384, 21385, 21386, 21387; also called L-Phenylalanine ammonia-lyase; L-phenylalanine ammonia-lyase; L-phenylalanine ammonia-lyase (trans-cinnamate-forming); PAL; obsolete duplicate of rxn00495, rxn32185, rxn32187, rxn32189, rxn32193
rxn32185 | Phenylalanine ammonia-lyase | L-Phenylalanine <=> NH3 + (E)-Cinnamate | EC 4.3.1.24, 4.3.1.25, 4.3.1.5; dG'0 -1.0 +/- 0.2 kcal/mol (openTECR); KEGG R00697; MetaCyc 4.3.1.25-RXN, PHENYLALANINE-AMMONIA-LYASE-RXN; BiGG PHEAL; Rhea 21384, 21385, 21386, 21387; also called L-Phenylalanine ammonia-lyase; L-phenylalanine ammonia-lyase; L-phenylalanine ammonia-lyase (trans-cinnamate-forming); PAL; obsolete duplicate of rxn00495, rxn30552, rxn32187, rxn32189, rxn32193
rxn32187 | Phenylalanine ammonia-lyase | L-Phenylalanine <=> NH3 + (E)-Cinnamate | EC 4.3.1.24, 4.3.1.25, 4.3.1.5; dG'0 -1.0 +/- 0.2 kcal/mol (openTECR); KEGG R00697; MetaCyc 4.3.1.25-RXN, PHENYLALANINE-AMMONIA-LYASE-RXN; BiGG PHEAL; Rhea 21384, 21385, 21386, 21387; also called L-Phenylalanine ammonia-lyase; L-phenylalanine ammonia-lyase; L-phenylalanine ammonia-lyase (trans-cinnamate-forming); PAL; obsolete duplicate of rxn00495, rxn30552, rxn32185, rxn32189, rxn32193
rxn32189 | Phenylalanine ammonia-lyase | L-Phenylalanine <=> NH3 + (E)-Cinnamate | EC 4.3.1.24, 4.3.1.25, 4.3.1.5; dG'0 -1.0 +/- 0.2 kcal/mol (openTECR); KEGG R00697; MetaCyc 4.3.1.25-RXN, PHENYLALANINE-AMMONIA-LYASE-RXN; BiGG PHEAL; Rhea 21384, 21385, 21386, 21387; also called L-Phenylalanine ammonia-lyase; L-phenylalanine ammonia-lyase; L-phenylalanine ammonia-lyase (trans-cinnamate-forming); PAL; obsolete duplicate of rxn00495, rxn30552, rxn32185, rxn32187, rxn32193
rxn32193 | Phenylalanine ammonia-lyase | L-Phenylalanine <=> NH3 + (E)-Cinnamate | EC 4.3.1.24, 4.3.1.25, 4.3.1.5; dG'0 -1.0 +/- 0.2 kcal/mol (openTECR); KEGG R00697; MetaCyc 4.3.1.25-RXN, PHENYLALANINE-AMMONIA-LYASE-RXN; BiGG PHEAL; Rhea 21384, 21385, 21386, 21387; also called L-Phenylalanine ammonia-lyase; L-phenylalanine ammonia-lyase; L-phenylalanine ammonia-lyase (trans-cinnamate-forming); PAL; obsolete duplicate of rxn00495, rxn30552, rxn32185, rxn32187, rxn32189
rxn21154 | 2-imino-3-(7-chloroindol-3-yl)propanoate ammonia-lyase (dichlorochromopyrrolate-forming) | 2 2-Imino-3-(7-chloroindol-3-yl)propanoate <=> NH3 + 3 H+ + 3,4-Bis(7-chloroindol-3-yl)pyrrole-2,5-dicarboxylate | EC 4.3.1.26; MetaCyc RXN-10844; also called RebD; chromopyrrolate synthase; chromopyrrolic acid synthase; not balanced as written (CI:2)
rxn16527 | threo-3-hydroxy-D-aspartate ammonia-lyase (oxaloacetate-forming) | threo-3-Hydroxy-D-aspartate => NH3 + Oxaloacetate | EC 4.3.1.27; dG'0 -7.5 +/- 0.5 kcal/mol (eQuilibrator); KEGG R09683; MetaCyc RXN-11767; Rhea 27942, 27943, 27944, 27945; also called D-threo-3-hydroxyaspartate dehydratase; threo-3-hydroxy-D-aspartate ammonia-lyase
rxn00319 | rxn00319 | L-Lysine => NH3 + L-Pipecolate | EC 4.3.1.28; KEGG R10277; MetaCyc RXN-13654; Rhea 34303, 34304, 34305, 34306; also called L-lysine ammonia-lyase (cyclizing; ammonia-forming)
rxn40215 | 6-phospho-D-glucosaminate ammonia-lyase (2-dehydro-3-deoxy-6-phospho-D-gluconate-forming) | 6-Phospho-D-glucosaminate => NH3 + 2-Keto-3-deoxy-6-phosphogluconate | EC 4.3.1.29; dG'0 -7.1 +/- 0.8 kcal/mol (eQuilibrator); KEGG R10408; MetaCyc RXN-14730; Rhea 38303, 38304, 38305, 38306
rxn46130 | unnamed reaction | L-Tryptophan <=> NH3 + 3-(3-indolyl)acrylic acid | EC 4.3.1.31; MetaCyc RXN-17904; Rhea 41259, 41260, 41261, 41262
rxn43368 | unnamed reaction | S-Adenosyl-L-methionine + 5-amino-5-(4-hydroxybenzyl)-6-(D-ribitylimino)-5,6-dihydrouracil => NH3 + L-Methionine + 5'-Deoxyadenosine + 7,8-didemethyl-8-hydroxy-5-deazariboflavin | EC 4.3.1.32; MetaCyc RXN-19230; Rhea 55204, 55205, 55206, 55207